Reaction: H+ + NADPH + O2 + 1,1-Dichloroethylene <-> H2O + NADP+ + 2,2-Dichloroacetaldehyde (SABIO-RK)